Reaction: 3alpha(S)-strictosidine + H2O = tryptamine + secologanin
Mass and charge balanced.

The same reaction in each source database:
- KEGG: 3-alpha(S)-Strictosidine + H2O <=> Tryptamine + Secologanin
- MetaCyc: tryptamine + secologanin => 3-alpha(S)-strictosidine + H2O
- Rhea: 3alpha(S)-strictosidine + H2O = secologanin + tryptamine
- ModelSEED: H2O + Strictosidine = Tryptamine + Secologanin
- ModelSEED: Tryptamine + Secologanin = H2O + Strictosidine

Names: 3-alpha(S)-strictosidine tryptamine-lyase; 3-alpha(S)-Strictosidine tryptamine-lyase; 3-alpha(S)-strictosidine tryptamine-lyase (secologanin-forming); R03738; STR; strictosidine synthase; strictosidine synthetase; STRICTOSIDINE-SYNTHASE-RXN; reac_1322
EC numbers: 3.5.99.13 (strictosidine synthase); 4.3.3.2 (Transferred entry: 3.5.99.13)
Source identifiers: KEGG R03738, MetaCyc STRICTOSIDINE-SYNTHASE-RXN, Rhea 15013, ModelSEED rxn02655, ModelSEED rxn31079
MetaNetX MNXR148325
